BUB3 (budding uninhibited by benzimidazoles 3 homolog (yeast))
Signalling relations curated in SPIKE. Organism: Homo sapiens.

Member of: hBUBR1:hBUB3:MAD2*:CDC20 complex (complex)
Upstream: MYC activates (+) BUB3 by transcription regulation. MYC putative target genes [Zeller 2006, PMID 17093053]
Interacts with: WBP4 [PMID 16055720]; SF3A2 [PMID 17332742]; BUB1 (IP) [PMID 16189514]; ADRM1 (IP) [PMID 16990800]; TRAF6 (Y2H) [PMID 17145710]; TNIK (Y2H) [PMID 17145710]; BUB1B (IP) [PMID 16189514]